pcdh18a (ZFIN:ZDB-GENE-000607-1)
GO-CAM causal activity model. Organism: Danio rerio.

Annotated activities:
- pcdh18a acts causally upstream of or within calcium-dependent cell-cell adhesion [mutant phenotype: PMID 18468594]
- pcdh18a acts causally upstream of or within epiboly involved in gastrulation with mouth forming second [mutant phenotype: PMID 18468594]
- pcdh18a acts causally upstream of or within cell migration involved in gastrulation [mutant phenotype: PMID 18468594]
Other statements:
- pcdh18a (located in plasma membrane) [direct assay: PMID 18468594]